Type: protein
Organism: Homo sapiens

Targets:
[this protein] up-regulates the activity of STX4 by binding. PMID 15753124
[this protein] down-regulates the activity of YAP1 by binding. PMID 31782549

Regulator: STXBP4
Identifier: Q6ZWJ1
Protein name: Syntaxin-binding protein 4